Pathway figure: Toxic AGE (TAGE) Theory for the Pathophysiology of the Onset/Progression of NAFLD and ALD
Paper: Toxic AGE (TAGE) Theory for the Pathophysiology of the Onset/Progression of NAFLD and ALD. Masayoshi Takeuchi, et al. Nutrients. 2017 Jun;9(6):634. PMC5490613, F3

Caption: The toxic AGE (TAGE) theory for the pathophysiology of NAFLD and ALD: The chronic ingestion of an excessive daily diet (SSB and commercial products, which contain HFCS/sucrose) increases the levels of the sugar metabolite, glyceraldehyde (GA), while the chronic consumption of an excessive number of alcoholic beverages increases the levels of the alcohol metabolite, acetaldehyde (AA) in the liver. GA or AA is known to react non-enzymatically with the ε- or α-amino groups of proteins to form reversible Schiff bases and then Amadori products. These early glycation products undergo further complex reactions such as rearrangement, dehydration, and condensation to become irreversibly cross-linked, heterogeneous fluorescent derivatives termed “AGEs” (GA-AGEs or AA-AGEs). The CML/CEL or NEL pathway for the reaction of Amadori products may be a physiologically relevant mechanism for averting the generation of GA-AGEs or AA-AGEs (the predominant components of TAGE), and, thus, prevent potential cellular toxicity arising from the generation of TAGE in vivo. Furthermore, the chronic ingestion of excessive dietary AGEs (mainly Glu-AGEs) further promotes the enhanced generation/accumulation of GA-AGEs and expression of RAGE. As a result, GA-AGEs accumulate in cells, cause cell damage, and leak into the blood, and, thus, GA-AGE levels in circulating fluids may be considered to increase. Extracellular GA-AGEs induce inflammation, fibrosis, and cancer malignancy via RAGE-NOX-ROS signaling. The GA-AGE-RAGE axis may lead to ROS generation by NOX. Oxidative hepatic injury may result from the direct attack of ROS on essential biomolecules, including lipids, proteins, and DNA, with the subsequent activation of cell death pathways and loss of biological functions and hepatocyte viability. ROS may indirectly activate redox sensitive transcription factors, including NF-κB and activator protein-1 (AP-1), which trigger the production of cytotoxic, pro-inflammatory, and fibrogenic mediators by HSCs, thereby promoting NAFLD disease progression. AA-AGEs may also bind to RAGE and generate ROS, which trigger signal transduction in hepatocytes/HSCs. However, the exact molecular mechanisms underlying the generation of ROS by AA-AGEs remain unclear. Alcoholic beverages (particularly mixed liquor) contain large amounts of sugars and Glu-AGEs may generate/accumulate TAGE (AA-AGEs and GA-AGEs). Taken together, our theory suggests that TAGE are novel therapeutic targets for preventing lifestyle-related diseases. Therefore, inhibiting the generation/accumulation of TAGE is a promising target for the novel prevention of and therapeutic interventions for NAFLD and ALD. SSB: sugar-sweetened beverages; HFCS: high-fructose corn syrup; ADH: alcohol dehydrogenase; GA: glyceraldehyde; GA-AGEs, GA-derived AGEs; AA: acetaldehyde; AA-AGEs, AA-derived AGEs; CML, N-(carboxymethyl)lysine; CEL, N-(carboxyethyl)lysine; NEL, N-(ethyl)lysine; NAFLD, non-alcoholic fatty liver disease; ALD, alcoholic liver disease; TAGE, toxic AGEs; RAGE: receptor for AGEs; ROS: reactive oxygen species; P-NH2, free amino residues of proteins.
